Candidate Homo sapiens genes, from OCR of the figure and alias matching: HPR, PDC, MAL, OTC

Caption: Overview of putative carbon metabolism involving the induced mitochondria-mediated C4-like CCM in LC-cultivated P. tricornutum. This proposed metabolic map was based on enzymic activity, transcriptional abundances, predicted subcellular location and proteomic analysis. The upregulated enzymes are indicated by red color, and the downregulated enzymes are indicated by green color, while the non-detected enzymes are indicated by grey color. Red arrow and green arrow indicate the increase or decrease activity (or transcriptional abundances) of the enzyme under LC conditions, respectively. Predicted subcellular localization of P. tricornutum genes related to the biophysical CCM, C4-like-CCM, central carbon metabolism, photorespiration, the ornithine–urea cycle and PYR metabolism are listed in an additional excel sheet Additional file : Table S2. SLC4-2: solute carrier protein; CA: carbonic anhydrase; ME: malic enzyme; MDH: malate dehydrogenase; PEPCK: phosphoenolpyruvate carboxylase kinase; PEPC: phosphoenolpyruvate carboxylase; PPDK: pyruvate orthophosphate dikinase; AAT: aspartate aminotransferase; PK: pyruvate kinase; PYC: pyruvate carboxylase; PDH: pyruvate dehydrogenase; PDC: pyruvate decarboxylase; CS: citrate synthase; GAPDH: glyceraldehyde 3-phosphate dehydrogenase; PGK: phosphoglycerate kinase; PGAM: phosphoglycerate mutase; GK: glycerate kinase; PGP: 2-phosphoglycolate phosphatases; GOX: glycolate oxidase; HPR: hydroxypyruvate reductase/glycerate dehydrogenase; GDC: glycine decarboxylase; SHMT: serine hydroxymethyltransferase; SPAT: serine-pyruvate aminotransferase; AGAT: alanine- glyoxylate aminotransferase; CPS: carbamoyl-phosphate synthase; OTC: ornithine transcarbamoylase; ASS: argininosuccinate synthase; ASL: argininosuccinatelyase; ARG: arginase; ACS: acetyl-CoA synthase; ALDH: aldehyde dehydrogenase; GLNA: glutamine synthase; GLN: glutamate synthase; G3P: glyceraldehyde-3-phosphate; 1,3-PGA: 1,3-biphosphoglyceride; 3-PGA: 3-phosphoglycerate; 2-PGA: 2-phosphoglycerate; PEP: phosphoenolpyruvate; PYR: pyruvate; OAA: oxaloacetate; MAL: malate; RuBP: ribulose-1,5-biphosphate; CarbP: carbamoyl phosphate; PP pathway: pentose phosphate pathway; TCA cycle: tricarboxylic acid cycle
Paper: Proteomic and biochemical responses to different concentrations of CO2 suggest the existence of multiple carbon metabolism strategies in Phaeodactylum tricornutum. Songcui Wu, et al. Biotechnol Biofuels. 2021;14:235. PMC8670125, F7
Pathway figure: Proteomic and biochemical responses to different concentrations of CO2 suggest the existence of multiple carbon metabolism strategies in Phaeodactylum tricornutum
